YWHAZ (tyrosine 3-monooxygenase/tryptophan 5-monooxygenase activation protein, zeta polypeptide)
Signalling relations curated in SPIKE. Organism: Homo sapiens.

Member of: 14-3-3 (family)
Upstream: MIR375 inhibits (-) YWHAZ. Luciferase activity assay [Tsukamoto 2010, PMID 20215506]
Upstream: MAPK8 inhibits (-) the regulation of FOXO3 by 14-3-3 by phosphorylation, acting on YWHAZ [Maiese 2009, PMID 18985696]
Upstream: MAPK8 inhibits (-) the regulation of ABL1 by 14-3-3 by phosphorylation, acting on YWHAZ [Bitomsky 2009, PMID 19788416]
Interacts with: NEDD4L (Y2H) [PMID 20936779]; WEE1 [PMID 15161933]; SH3BP4 [PMID 15161933]; SIMC1 (Y2H) [PMID 20936779]; MEF2C (Y2H) [PMID 20936779]; RAI14 (Y2H) [PMID 15161933, 17145710, 17353931]; CIC [PMID 15161933]; DYNC1H1 [PMID 15161933]; MCM3 [PMID 15161933]; CHAF1A (Y2H) [PMID 20936779]; PPFIBP1 [PMID 15161933]; VIM (IP) [PMID 15161933, 16713569]; TSC1 (IP) [PMID 16713569]; GIGYF2 [PMID 15161933]; DFFA (Y2H) [PMID 15324660, 17145710, 17353931]; KLC3 [PMID 15161933]; FOXO1 [PMID 11237865]; CTPS1 [PMID 15161933]; MAPT [PMID 10840038]; RAPGEF2 [PMID 15161933]; CCT7 [PMID 15161933]; EPRS1 [PMID 15161933]; ATXN1 (IP) [PMID 12757707, 16713569]; WNK2 (Y2H) [PMID 20936779]; PSAP (IP) [PMID 16713569]
Interacts with: RALGPS2 (Y2H) [PMID 15324660, 17145710, 17353931]; LARS1 [PMID 15161933]; CGN [PMID 15161933]; DSP [PMID 15161933]; TBC1D4 [PMID 15161933]; SAMD4B (Y2H) [PMID 15161933, 17145710, 17353931]; CDC25C [PMID 15161933]; CEP170 [PMID 15161933]; ARAF (Y2H) [PMID 20936779]; LIMA1 [PMID 15161933]; KLC4 (Y2H) [PMID 15324660, 17145710, 17353931]; VARS1 [PMID 15161933]; H4C15 [PMID 15161933]; SUPT6H [PMID 15161933]; ENO1 [PMID 15161933]; LDHA [PMID 15161933]; LMO7 [PMID 15161933]; TRA2B (Y2H) [PMID 15324660, 17145710, 17353931]; LGALS1 [PMID 15161933]; YBX1 [PMID 15161933]; EIF3A [PMID 15161933]; GDI1 [PMID 15161933]; AKT1S1 [PMID 15161933]; PDCD6 [PMID 15161933]; TIMM50 (Y2H) [PMID 17145710]
Interacts with: MARK2 (Y2H) [PMID 15161933, 17145710]; TK1 [PMID 15161933]; FASN [PMID 15161933]; PRKACA [PMID 16376338]; TUBB [PMID 15324660]; HNRNPK [PMID 15161933]; ASS1 [PMID 15161933]; MARK3 (Y2H) [PMID 15161933, 17145710]; CDC5L (Y2H) [PMID 17145710]; PSMB3 [PMID 15161933]; BAD (Y2H) [PMID 20936779]; ACSL4 [PMID 15161933]; SF3B3 [PMID 15161933]; MYH9 (Y2H) [PMID 20936779]; TJP2 (IP) [PMID 15324660, 17353931]; ITPRID2 (Y2H) [PMID 20936779]; KPNA1 [PMID 15161933]; WTAP [PMID 15161933]; H2AX (IP) [PMID 20000738]; SSB [PMID 15161933]; XRCC6 (IP) [PMID 16169070]; NADK (Y2H) [PMID 15161933, 17145710, 17353931]; CSNK1A1 [PMID 12062430]; ACTB [PMID 15161933]; TUBA1B [PMID 15161933]
Interacts with: UBC [PMID 15324660]; RUVBL1 [PMID 15161933]; HRNR [PMID 15161933]; CDC25A [PMID 15161933]; MARK4 (Y2H) [PMID 17145710]; RAP1GAP2 (Y2H) [PMID 20936779]; AARS1 [PMID 15161933]; EIF4G1 [PMID 15161933]; FAM53C (Y2H) [PMID 20936779]; PRIM2 [PMID 15161933]; ATP5F1A [PMID 15161933]; HSPA8 [PMID 15161933]; EIF3F [PMID 15161933]; MAP3K4 (Y2H) [PMID 20936779]; CDC25B (Y2H) [PMID 10713667]; PDXK [PMID 15161933]; PPIA [PMID 15161933]; RASAL3 (Y2H) [PMID 20936779]; ANXA2 [PMID 15161933]; AFDN [PMID 15161933]; RAF1 (Y2H) [PMID 9153224, 17145710]; PRKCA (IP) [PMID 16713569]; TRIM21 [PMID 15324660]; PAK4 (Y2H) [PMID 15161933, 17145710, 17353931]; NFATC1 [PMID 15161933]
Interacts with: HIVEP2 (Y2H) [PMID 20936779]; HDAC4 [PMID 15161933]; YAP1 [PMID 15161933]; GAPDH [PMID 15161933]; NDE1 [PMID 15161933]; ADAM22 (Y2H) [PMID 12589811]; RTCB [PMID 15161933]; HDAC7 [PMID 15161933]; PABPC4 (Y2H) [PMID 15161933, 17145710, 17353931]; LARP1 (Y2H) [PMID 15161933, 17145710]; SORBS2 [PMID 15161933]; HSPD1 [PMID 15161933]; RTRAF [PMID 15161933]; IL9R [PMID 10642536]; HAT1 [PMID 15161933]; PFKFB2 [PMID 15161933]; KIAA0930 (Y2H) [PMID 15324660, 17145710, 17353931]; PABPN1 [PMID 15161933]; TFRC [PMID 15161933]; SYNPO2 (Y2H) [PMID 20936779]; RPL31 (IP) [PMID 17353931]; LDHB [PMID 15161933]; LCP2 [PMID 17353368]; ARHGAP21 [PMID 15161933]; PRLR [PMID 12819209]
Interacts with: FLNA [PMID 15161933]; HNRNPU [PMID 15161933]; IARS1 [PMID 15161933]; TXN [PMID 15161933]; FHOD1 (Y2H) [PMID 20936779]; HSPA9 [PMID 15161933]; SFN [PMID 15161933]; CAND1 [PMID 15161933]; AKAP13 [PMID 15161933]; HNRNPA1 [PMID 15161933]; PTBP1 [PMID 15161933]; RPL19 [PMID 15161933]; SRRM2 [PMID 15161933]; FAM13B (Y2H) [PMID 20936779]; WDR77 [PMID 15324660]; DENND4A [PMID 15161933]; MRPS27 [PMID 15161933]; KLC1 (Y2H) [PMID 17145710, 17353931]; PSMD2 [PMID 15161933]; TCP1 [PMID 15161933]; WNK1 (Y2H) [PMID 20936779]; RAP1GAP [PMID 15161933]; UBA1 [PMID 15161933]; ATL2 [PMID 15161933]; TSC2 [PMID 12438239]
Interacts with: XPO1 [PMID 15161933]; DDX1 [PMID 15161933]; VCP [PMID 15161933]; GARS1 [PMID 15161933]; CCT4 [PMID 15161933]; RMDN3 (Y2H) [PMID 20936779]; PGAM1 [PMID 15161933]; RPL6 [PMID 15161933]; EPB41L3 (Y2H) [PMID 15324660, 17145710, 17353931]; S100A6 [PMID 15161933]; GCN1 [PMID 15161933]; MSL2 (Y2H) [PMID 20936779]; MAP2K5 (Y2H) [PMID 20936779]; SCAMP2 [PMID 15161933]; PFKP [PMID 15161933]; TPI1 [PMID 15161933]; HSP90AB1 [PMID 15161933]; IQGAP1 [PMID 15161933]; TSR1 [PMID 15161933]; MPHOSPH9 (Y2H) [PMID 20936779]; CDK17 [PMID 15161933]; PNN (Y2H) [PMID 17145710]; ACTN4 [PMID 15161933]; BRAF (Y2H) [PMID 15161933, 17145710, 17353931]; HSPA5 [PMID 15161933]
Interacts with: HDAC5 [PMID 15161933]; EIF4E2 [PMID 15161933]; SSBP1 [PMID 15161933]; ATP5F1B [PMID 15161933]; DHX9 [PMID 15161933]; DDB1 [PMID 15161933]; AHNAK [PMID 15161933]; NAPSA [PMID 15161933]; PARD3 (Y2H) [PMID 15161933, 17145710]; SIPA1L3 [PMID 15161933]; ECHS1 [PMID 15161933]; RIN1 (Y2H) [PMID 9144171]; MLF1 [PMID 12176995]; VIRMA [PMID 15161933]; HSPA4 [PMID 15161933]; APC [PMID 15161933]; IRAG2 (Y2H) [PMID 20936779]; TRIM28 [PMID 15161933]; CGNL1 (Y2H) [PMID 20936779]; ARHGEF2 [PMID 15161933]; CSF2RB [PMID 10477722]; NUMA1 [PMID 15161933]; AHCY [PMID 15161933]; SLAIN2 [PMID 15161933]; PARD6B (Y2H) [PMID 17145710]
Interacts with: RBL1 (Y2H) [PMID 17145710]; HNRNPH2 [PMID 15161933]; HSPA1B [PMID 15324660]; SKIC8 [PMID 15161933]; PARD6A (Y2H) [PMID 17145710]; TSFM [PMID 15161933]; PCBP1 [PMID 15161933]; EEF2 [PMID 15161933]; HSPB1 [PMID 15161933]; TNFAIP3 (Y2H) [PMID 20936779]; SH3BP5L [PMID 15161933]; HNRNPD (Y2H) [PMID 17145710]; HDAC9 (Y2H) [PMID 20936779]; ALDOA [PMID 15161933]; MADD (Y2H) [PMID 20936779]; SET [PMID 15161933]; PFN1 [PMID 15161933]; CCT3 [PMID 15161933]; HNRNPF [PMID 15161933]; EPB41L2 (Y2H) [PMID 20936779]; EEF1A1 [PMID 15161933]; HUS1 [PMID 15161933]; PRKCI (Y2H) [PMID 17145710]; ATP6V0D1 (IP) [PMID 16713569]; DISC1 (Y2H) [PMID 17145710]
Interacts with: EIF4A3 [PMID 15324660]; ESYT1 [PMID 15161933]; PLSCR4 [PMID 15161933]; MDM4 (IP) [PMID 16511560]; RPS3 [PMID 15161933]; MAP3K5 (Y2H) [PMID 17145710]; HNRNPC [PMID 15161933]; KRT18 [PMID 15314064]; LRPPRC [PMID 15161933]; TUBB1 [PMID 15161933]; CPAP (Y2H) [PMID 20936779]; USP8 (Y2H) [PMID 15161933, 17145710, 17353931]; PRDX1 [PMID 15161933]; FSCN1 [PMID 15161933]; ADAM23 (Y2H) [PMID 12589811]; COPS4 [PMID 15161933]; KIAA0232 (Y2H) [PMID 20936779]; TRAP1 [PMID 15161933]; NME2 [PMID 15161933]; PANK1 [PMID 15161933]; SIK1 (Y2H) [PMID 17145710]; CCT6A [PMID 15161933]; EGFR (Y2H) [PMID 15225635, 17145710]; HNRNPL (Y2H) [PMID 17145710]; TP53BP2 [PMID 15161933]
Interacts with: SPR [PMID 15161933]; SRGAP2 [PMID 15161933]; EXOC5 (IP) [PMID 16713569]; PAK1 (Y2H) [PMID 20936779]; EEF1B2 [PMID 15161933]; MET (Y2H) [PMID 17145710, 17353931]; ARHGEF16 [PMID 15161933]; TKT [PMID 15161933]; PTPN3 [PMID 15161933]; SYNPO (Y2H) [PMID 20936779]; BCAP31 [PMID 15161933]; TUBA1A [PMID 15324660]; RUVBL2 [PMID 15161933]; CFL1 (Y2H) [PMID 12361576, 17145710]; HSP90AA1 [PMID 15161933]; COPS5 (Y2H) [PMID 20936779]; ABL1 (Y2H) [PMID 17145710]; KIF5B (Y2H) [PMID 15161933, 17145710, 17353931]; STK38 [PMID 15324660]; DNMT1 [PMID 15161933]; APP (Y2H) [PMID 17145710]; PGLYRP1 [PMID 15161933]; KLC2 [PMID 15161933]; KPNB1 [PMID 15161933]; RFC4 [PMID 15161933]
Interacts with: MAP3K3 (Y2H) [PMID 14743216, 17145710]; EZR [PMID 15161933]; CMPK1 [PMID 15161933]; RPLP0 [PMID 15161933]; MYOF [PMID 15161933]; PPP1R3D (Y2H) [PMID 17145710]; TPD52L1 (Y2H) [PMID 12963375]; WWC1 [PMID 15161933]; PIK3C2B [PMID 15161933]; UPF1 [PMID 15161933]; CCT2 [PMID 15161933]; IPO7 [PMID 15161933]; SPTBN1 [PMID 15161933]; CLTC [PMID 15161933]; CAD [PMID 15161933]; RIPOR2 (Y2H) [PMID 20936779]; RPS7 [PMID 15161933]; CBLL1 [PMID 15161933]; NPM1 [PMID 15161933]; CPNE1 [PMID 15161933]; TPD52 [PMID 15161933]; MTOR [PMID 15161933]; CALM3 [PMID 15161933]; SLC27A2 [PMID 15161933]; PSMD1 [PMID 15161933]
Interacts with: YWHAE (IP) [PMID 16376338]; MVP [PMID 15161933]; FOXO3 [PMID 10102273]; NOLC1 (Y2H) [PMID 15161933, 17145710, 17353931]; ADSS1 [PMID 15161933]; NCKAP1 (Y2H) [PMID 17145710, 17353931]; KRT19 [PMID 15314064]; H2AC17 [PMID 15161933]; LMNB1 [PMID 15161933]; RPLP2 [PMID 15161933]; STK25 (Y2H) [PMID 17145710]; TP53 (IP) [PMID 16376338, 16713569]; REEP6 [PMID 15161933]; CKMT1B [PMID 15161933]; KIF23 [PMID 15161933]; PDE3A [PMID 15161933]; CCT8 [PMID 15161933]; RPL10A [PMID 15161933]; HSPH1 [PMID 15161933]; WWC2 [PMID 15161933]; H2BC18 [PMID 15161933]; ZC3H13 [PMID 15161933]; MYCBP2 [PMID 15161933]; VCL [PMID 15161933]; NUFIP1 [PMID 15161933]
Interacts with: PANK2 [PMID 15161933]; FKBP4 [PMID 15161933]; CALR [PMID 15161933]; MPRIP [PMID 15161933]; EDC3 (Y2H) [PMID 15161933, 17145710, 17353931]; ZNF839 (Y2H) [PMID 20936779]; SF3B1 (Y2H) [PMID 17145710, 17353931]; ANXA1 [PMID 15161933]; TLN1 [PMID 15161933]; SRGAP1 [PMID 15161933]; RPL5 [PMID 15161933]; IKBKG (Y2H) [PMID 14743216, 17145710]; CPS1 [PMID 15161933]; CSE1L [PMID 15161933]; DDX3X [PMID 15161933]; PCM1 [PMID 15161933]; WWTR1 (Y2H) [PMID 20936779]; ATL3 [PMID 15161933]; PRMT5 [PMID 15324660]; PKM [PMID 15161933]; GAPVD1 [PMID 15161933]; PNKP (Y2H) [PMID 17145710]; DCP1A [PMID 15161933]; TNS1 (Y2H) [PMID 20936779]; ARL6IP1 [PMID 15161933]
Interacts with: YWHAZ (IP) [PMID 16376338]; YWHAZ (IP) [PMID 16376338]; LMNA [PMID 15161933]; CTH [PMID 15161933]; SPTAN1 [PMID 15161933]; NUCLEOLIN [PMID 15161933]; MARK1 (Y2H) [PMID 17145710]; P4HB [PMID 15161933]; PGK1 [PMID 15161933]; CEP126 (Y2H) [PMID 16169070, 17145710]; LANCL1 [PMID 15161933]; EIF4A1 [PMID 15161933]; HSPA1L [PMID 15161933]; DCD (Y2H) [PMID 17145710]; IRS2 [PMID 15161933]; TNPO1 [PMID 15161933]